amodiaquine quinoneimine
Homo sapiens, Comparative Toxicogenomics Database, MeSH C094705

Interactions in context:
- CYP2C8 protein results in increased chemical synthesis of amodiaquine quinoneimine (PMID 28478157)
- [CYP2C8 protein results in increased metabolism of Amodiaquine] which results in increased chemical synthesis of amodiaquine quinoneimine (PMID 28478157)
- CYP2D6 protein results in increased chemical synthesis of amodiaquine quinoneimine (PMID 28478157)
- [CYP2D6 protein results in increased metabolism of Amodiaquine] which results in increased chemical synthesis of amodiaquine quinoneimine (PMID 28478157)
- CYP3A4 protein results in increased chemical synthesis of amodiaquine quinoneimine (PMID 28478157)
- [CYP3A4 protein results in increased metabolism of Amodiaquine] which results in increased chemical synthesis of amodiaquine quinoneimine (PMID 28478157)
- [GSTA2 protein co-treated with Glutathione] results in increased metabolism of amodiaquine quinoneimine (PMID 28478157)
- [GSTA4 protein co-treated with Glutathione] results in increased metabolism of amodiaquine quinoneimine (PMID 28478157)
- [GSTM2 protein co-treated with Glutathione] results in increased metabolism of amodiaquine quinoneimine (PMID 28478157)
- [GSTM4 protein co-treated with Glutathione] results in increased metabolism of amodiaquine quinoneimine (PMID 28478157)
- [GSTP1 protein co-treated with Glutathione] results in increased metabolism of amodiaquine quinoneimine (PMID 28478157)
- NQO1 protein results in increased reduction of and results in decreased glutathionylation of amodiaquine quinoneimine (PMID 29281794)
- NQO2 protein results in increased reduction of and results in decreased glutathionylation of amodiaquine quinoneimine (PMID 29281794)
- Tacrine inhibits the reaction [NQO2 protein results in increased reduction of amodiaquine quinoneimine] (PMID 29281794)

Effects on cell and tissue processes:
- Dicumarol inhibits the reaction [NQO1 protein inhibits the reaction [[[GSTP1 protein co-treated with Glutathione] results in increased metabolism of amodiaquine quinoneimine] which results in increased glutathione derivative biosynthetic process]], in Microsomes, Liver (PMID 28478157)
- [[GSTA2 protein co-treated with Glutathione] results in increased metabolism of amodiaquine quinoneimine] which results in increased glutathione derivative biosynthetic process, in Microsomes, Liver (PMID 28478157)
- [[GSTA4 protein co-treated with Glutathione] results in increased metabolism of amodiaquine quinoneimine] which results in increased glutathione derivative biosynthetic process, in Microsomes, Liver (PMID 28478157)
- [[GSTM2 protein co-treated with Glutathione] results in increased metabolism of amodiaquine quinoneimine] which results in increased glutathione derivative biosynthetic process, in Microsomes, Liver (PMID 28478157)
- [[GSTM4 protein co-treated with Glutathione] results in increased metabolism of amodiaquine quinoneimine] which results in increased glutathione derivative biosynthetic process, in Microsomes, Liver (PMID 28478157)
- [[GSTP1 protein co-treated with Glutathione] results in increased metabolism of amodiaquine quinoneimine] which results in increased glutathione derivative biosynthetic process, in Microsomes, Liver (PMID 28478157)
- NQO1 protein inhibits the reaction [[[GSTP1 protein co-treated with Glutathione] results in increased metabolism of amodiaquine quinoneimine] which results in increased glutathione derivative biosynthetic process], in Microsomes, Liver (PMID 28478157)
